Paliperidone Drug Metabolism Action Pathway (PW145350)

Organism: Homo sapiens
Category: Drug Action

Compounds and other labels in the diagram:
Paliperidone